OptFlux repository model iCM925: Glutathione metabolism /// Reductive carboxylate cycle (CO2 fixation)
Organism: an organism that the file does not name
1 reaction and 1 gene.

reaction | equation | compartment | EC | gene rule | PMID
ICDHy | icit + nadp ⇌ akg + co2 + nadph | cytoplasm | - | Cbei_4199 | -